Data on one enzyme class from the literature (BRENDA) (part 10 of 12)
Reaction: 2 3-phospho-D-glycerate + 2 H+ = D-ribulose 1,5-bisphosphate + CO2 + H2O

Boyd, R.; Gandin, A.; Cousins, A. Temperature responses of C4 photosynthesis Biochemical analysis of Rubisco, phosphoenolpyruvate carboxylase, and carbonic anhydrase in Setaria viridis (2015), Plant Physiol., 169, 1850-1861 .
Organisms: Setaria viridis
Function: metabolism (analysis of temperature responses of Rubisco carboxylation and oxygenation kinetics, phosphoenolpyruvate carboxylase carboxylation kinetics, and the activity and first-order rate constant for the carbonic anhydrase hydration reaction from 10°C to 40°C using crude leaf extracts. The C4 Rubisco of Setaria viridis has a temperature response similar to measured C3 Rubisco, the Km HCO3- of phosphoenolpyruvate carboxylase increases with temperature, and large changes in cabonic anhydrase activity have minimal effect on net CO2 assimilation)

Hermida-Carrera, C.; Kapralov, M.; Galmes, J. Rubisco catalytic properties and temperature response in crops (2016), Plant Physiol., 171, 2549-2561 .
Organisms: Glycine max, Hordeum vulgare, Lactuca sativa, Oryza sativa, Zea mays
Substrates and products: D-ribulose 1,5-bisphosphate + CO2 + H2O -> 2 3-phospho-D-glycerate + 2 H+ [Hordeum vulgare, Zea mays, Glycine max, Lactuca sativa, Oryza sativa]
KM: 0.008 mM for CO2 (nonoxygenic conditions, pH 8.0, 25°C) [Oryza sativa]; 0.0086 mM for CO2 (nonoxygenic conditions, pH 8.0, 25°C) [Glycine max]; 0.009 mM for CO2 (nonoxygenic conditions, pH 8.0, 25°C) [Hordeum vulgare]; 0.0111 mM for CO2 (nonoxygenic conditions, pH 8.0, 25°C) [Lactuca sativa]; 0.0149 mM for CO2 (presence of 21% oxygen, pH 8.0, 25°C) [Hordeum vulgare]; 0.0162 mM for CO2 (presence of 21% oxygen, pH 8.0, 25°C) [Glycine max]; 0.0173 mM for CO2 (presence of 21% oxygen, pH 8.0, 25°C) [Oryza sativa]; 0.0182 mM for CO2 (presence of 21% oxygen, pH 8.0, 25°C) [Lactuca sativa]; 0.0316 mM for CO2 (nonoxygenic conditions, pH 8.0, 25°C) [Zea mays]; 0.042 mM for CO2 (presence of 21% oxygen, pH 8.0, 25°C) [Zea mays]
kcat: 1.5 s-1 for CO2 (nonoxygenic conditions, pH 8.0, 25°C) [Glycine max]; 2.1 s-1 for CO2 (nonoxygenic conditions, pH 8.0, 25°C) [Oryza sativa]; 2.2 s-1 for CO2 (nonoxygenic conditions, pH 8.0, 25°C) [Lactuca sativa]; 2.4 s-1 for CO2 (nonoxygenic conditions, pH 8.0, 25°C) [Hordeum vulgare]; 4.1 s-1 for CO2 (nonoxygenic conditions, pH 8.0, 25°C) [Zea mays]
kcat/KM: 70 mM-1 s-1 for CO2 (oxygenase catalytic efficiency, pH 8.0, 25°C) [Zea mays]; 90 mM-1 s-1 for CO2 (oxygenase catalytic efficiency, pH 8.0, 25°C) [Glycine max]; 110 mM-1 s-1 for CO2 (carboxylase catalytic efficiency, pH 8.0, 25°C) [Zea mays]; 120 mM-1 s-1 for CO2 (oxygenase catalytic efficiency, pH 8.0, 25°C) [Lactuca sativa]; 170 mM-1 s-1 for CO2 (carboxylase catalytic efficiency, pH 8.0, 25°C) [Glycine max]; 170 mM-1 s-1 for CO2 (oxygenase catalytic efficiency, pH 8.0, 25°C) [Hordeum vulgare]; 190 mM-1 s-1 for CO2 (carboxylase catalytic efficiency, pH 8.0, 25°C) [Lactuca sativa]; 260 mM-1 s-1 for CO2 (carboxylase catalytic efficiency, pH 8.0, 25°C) [Oryza sativa]; 273 mM-1 s-1 for CO2 (oxygenase catalytic efficiency, pH 8.0, 25°C) [Oryza sativa]; 280 mM-1 s-1 for CO2 (carboxylase catalytic efficiency, pH 8.0, 25°C) [Hordeum vulgare]
Function: metabolism (comparison of Rubisco kinetics for 20 crop species at three different temperatures. Rubisco kinetics and their temperature dependency are species specific and largely affect the assimilation potential of Rubisco from the different crops) [Hordeum vulgare, Zea mays, Glycine max, Lactuca sativa, Oryza sativa]

Orr, D.; Alcantara, A.; Kapralov, M.; John Andralojc, P.; Carmo-Silva, E.; Parry, M. Surveying rubisco diversity and temperature response to improve crop photosynthetic efficiency (2016), Plant Physiol., 172, 707-717 .
Organisms: Agriophyllum squarrosum, Agrostis scabra, Agrostis stolonifera, Amphicarpaea bracteata, Anethum foeniculum, Arctagrostis latifolia, Artemisia myriantha, Artemisia vulgaris, Beta vulgaris, Blitum petiolare, Bromus anomalus, Calamagrostis arundinacea, Calamagrostis canescens, Calamagrostis foliosa, Calamagrostis nutkaensis, Calamagrostis stricta subsp. inexpansa, Chenopodiastrum murale, Chrysanthellum indicum, Citrullus ecirrhosus, Citrullus lanatus, Deschampsia danthonioides, Desmodium cinereum, Desmodium intortum, Desmodium psilocarpum, Elymus farctus, Embryophyta, Panicum dichotomiflorum, Eragrostis tef, Erythrina flabelliformis, Euphorbia helioscopia, Euphorbia microsphaera, Festuca pratensis, Flueggea suffruticosa, Glycine canescens, Glycine max, Hordeum brachyantherum, Hordeum murinum, Lablab purpureus, Lepidium campestre, Lolium giganteum, Lolium multiflorum, Lolium rigidum, Macrotyloma uniflorum, Manihot esculenta, Mercurialis annua, Musa velutina, Nicotiana tabacum, Oryza barthii x Oryza glaberrima, Oryza eichingeri, Oryza glaberrima, Oryza glumipatula, Oryza longistaminata, Oryza meridionalis, Oryza nivara, Oryza punctata, Oryza sativa Indica Group, Oryza sativa Japonica Group, Oxybasis rubra, Panicum amarum, Panicum phragmitoides, Phaseolus carteri, Phaseolus coccineus, Phaseolus lunatus, Phaseolus vulgaris, Poa palustris, Puccinellia distans, Puccinellia lemmonii, Puccinellia maritima, Puccinellia nuttalliana, Pueraria montana, Sphenostylis stenocarpa, Tephrosia candida, Tephrosia purpurea, Tephrosia rhodesica, Triticum aestivum, Triticum monococcum subsp. aegilopoides
Substrates and products: D-ribulose 1,5-bisphosphate + CO2 + H2O -> D-3-phosphoglycerate [Puccinellia maritima, Puccinellia lemmonii, Puccinellia distans, Puccinellia nuttalliana, Deschampsia danthonioides, Poa palustris, Arctagrostis latifolia, Calamagrostis stricta subsp. inexpansa, Calamagrostis foliosa, Agrostis stolonifera, Agrostis scabra, Calamagrostis nutkaensis, Calamagrostis arundinacea, Calamagrostis canescens, Lolium giganteum, Festuca pratensis, Lolium multiflorum, Lolium rigidum, Elymus farctus, Bromus anomalus, Triticum aestivum, Triticum monococcum subsp. aegilopoides, Hordeum brachyantherum, Hordeum murinum, Panicum amarum, Panicum phragmitoides, Eragrostis tef, Oryza meridionalis, Oryza longistaminata, Oryza nivara, Oryza glaberrima, Oryza sativa Indica Group, Oryza eichingeri, Oryza glumipatula, Oryza barthii x Oryza glaberrima, Oryza sativa Japonica Group, Oryza punctata, Musa velutina, Chenopodiastrum murale, Blitum petiolare, Oxybasis rubra, Agriophyllum squarrosum, Beta vulgaris, Artemisia myriantha, Artemisia vulgaris, Chrysanthellum indicum, Nicotiana tabacum, Anethum foeniculum, Euphorbia helioscopia, Mercurialis annua, Euphorbia microsphaera, Manihot esculenta, Flueggea suffruticosa, Lepidium campestre, Citrullus ecirrhosus, Citrullus lanatus, Tephrosia candida, Tephrosia rhodesica, Tephrosia purpurea, Desmodium intortum, Desmodium psilocarpum, Desmodium cinereum, Erythrina flabelliformis, Glycine max, Glycine canescens, Amphicarpaea bracteata, Pueraria montana, Macrotyloma uniflorum, Sphenostylis stenocarpa, Lablab purpureus, Phaseolus carteri, Phaseolus coccineus, Phaseolus lunatus, Phaseolus vulgaris, Panicum dichotomiflorum]; D-ribulose 1,5-bisphosphate + O2 -> 3-phospho-D-glycerate + 2-phosphoglycolate [Puccinellia maritima, Puccinellia lemmonii, Puccinellia distans, Puccinellia nuttalliana, Deschampsia danthonioides, Poa palustris, Arctagrostis latifolia, Calamagrostis stricta subsp. inexpansa, Calamagrostis foliosa, Agrostis stolonifera, Agrostis scabra, Calamagrostis nutkaensis, Calamagrostis arundinacea, Calamagrostis canescens, Lolium giganteum, Festuca pratensis, Lolium multiflorum, Lolium rigidum, Elymus farctus, Bromus anomalus, Triticum aestivum, Triticum monococcum subsp. aegilopoides, Hordeum brachyantherum, Hordeum murinum, Panicum amarum, Panicum phragmitoides, Eragrostis tef, Oryza meridionalis, Oryza longistaminata, Oryza nivara, Oryza glaberrima, Oryza sativa Indica Group, Oryza eichingeri, Oryza glumipatula, Oryza barthii x Oryza glaberrima, Oryza sativa Japonica Group, Oryza punctata, Musa velutina, Chenopodiastrum murale, Blitum petiolare, Oxybasis rubra, Agriophyllum squarrosum, Beta vulgaris, Artemisia myriantha, Artemisia vulgaris, Chrysanthellum indicum, Nicotiana tabacum, Anethum foeniculum, Euphorbia helioscopia, Mercurialis annua, Euphorbia microsphaera, Manihot esculenta, Flueggea suffruticosa, Lepidium campestre, Citrullus ecirrhosus, Citrullus lanatus, Tephrosia candida, Tephrosia rhodesica, Tephrosia purpurea, Desmodium intortum, Desmodium psilocarpum, Desmodium cinereum, Erythrina flabelliformis, Glycine max, Glycine canescens, Amphicarpaea bracteata, Pueraria montana, Macrotyloma uniflorum, Sphenostylis stenocarpa, Lablab purpureus, Phaseolus carteri, Phaseolus coccineus, Phaseolus lunatus, Phaseolus vulgaris, Panicum dichotomiflorum]
KM: 0.004 mM for CO2 (20°C, pH not specified in the publication) [Desmodium intortum]; 0.0064 mM for CO2 (20°C, pH not specified in the publication) [Agriophyllum squarrosum]; 0.0066 mM for CO2 (20°C, pH not specified in the publication) [Oryza sativa Japonica Group]; 0.0067 mM for CO2 (20°C, pH not specified in the publication) [Citrullus lanatus]; 0.0068 mM for CO2 (20°C, pH not specified in the publication) [Euphorbia helioscopia, Mercurialis annua]; 0.0069 mM for CO2 (20°C, pH not specified in the publication, presence of 21% O2) [Desmodium intortum]; 0.007 mM for CO2 (25°C, pH not specified in the publication) [Oryza sativa Indica Group]; 0.0075 mM for CO2 (20°C, pH not specified in the publication) [Glycine max]; 0.0078 mM for CO2 (20°C, pH not specified in the publication) [Artemisia vulgaris]; 0.0083 mM for CO2 (20°C, pH not specified in the publication) [Oryza sativa Indica Group]; 0.0086 mM for CO2 (20°C, pH not specified in the publication, presence of 21% O2) [Agriophyllum squarrosum]; 0.0087 mM for CO2 (20°C, pH not specified in the publication) [Phaseolus vulgaris]; 0.0088 mM for CO2 (20°C, pH not specified in the publication, presence of 21% O2) [Oryza sativa Japonica Group, Mercurialis annua]; 0.0096 mM for CO2 (20°C, pH not specified in the publication) [Oryza glaberrima]; 0.0096 mM for CO2 (20°C, pH not specified in the publication, presence of 21% O2) [Glycine max]; 0.0098 mM for CO2 (20°C, pH not specified in the publication) [Elymus farctus, Sphenostylis stenocarpa]; 0.0099 mM for CO2 (20°C, pH not specified in the publication) [Puccinellia distans, Tephrosia purpurea]; 0.01 mM for CO2 (20°C, pH not specified in the publication) [Musa velutina]; 0.0101 mM for CO2 (20°C, pH not specified in the publication) [Oryza eichingeri, Macrotyloma uniflorum]; 0.0101 mM for CO2 (20°C, pH not specified in the publication, presence of 21% O2) [Citrullus lanatus]; 0.0102 mM for CO2 (20°C, pH not specified in the publication) [Oryza glumipatula, Desmodium cinereum]; 0.0102 mM for CO2 (20°C, pH not specified in the publication, presence of 21% O2) [Artemisia vulgaris]; 0.0103 mM for CO2 (20°C, pH not specified in the publication) [Manihot esculenta]; 0.0105 mM for CO2 (20°C, pH not specified in the publication) [Oryza nivara]; 0.0106 mM for CO2 (20°C, pH not specified in the publication) [Citrullus ecirrhosus, Phaseolus lunatus]; 0.0106 mM for CO2 (20°C, pH not specified in the publication, presence of 21% O2) [Amphicarpaea bracteata]; 0.0107 mM for CO2 (20°C, pH not specified in the publication) [Desmodium psilocarpum]; 0.0107 mM for CO2 (20°C, pH not specified in the publication, presence of 21% O2) [Oryza glaberrima]; 0.0109 mM for CO2 (20°C, pH not specified in the publication) [Nicotiana tabacum]; 0.011 mM for CO2 (20°C, pH not specified in the publication) [Oryza meridionalis]; 0.0111 mM for CO2 (20°C, pH not specified in the publication) [Beta vulgaris]; 0.0113 mM for CO2 (20°C, pH not specified in the publication) [Pueraria montana]; 0.0114 mM for CO2 (20°C, pH not specified in the publication, presence of 21% O2) [Euphorbia helioscopia]; 0.0115 mM for CO2 (25°C, pH not specified in the publication) [Euphorbia helioscopia]; 0.0115 mM for CO2 (20°C, pH not specified in the publication) [Chenopodiastrum murale]; 0.0115 mM for CO2 (20°C, pH not specified in the publication, presence of 21% O2) [Oryza nivara]; 0.0116 mM for CO2 (20°C, pH not specified in the publication) [Phaseolus coccineus]; 0.0117 mM for CO2 (20°C, pH not specified in the publication) [Triticum aestivum]; 0.0118 mM for CO2 (25°C, pH not specified in the publication) [Oryza sativa Japonica Group]; 0.0118 mM for CO2 (20°C, pH not specified in the publication) [Bromus anomalus, Oryza barthii x Oryza glaberrima]; 0.0118 mM for CO2 (20°C, pH not specified in the publication, presence of 21% O2) [Oryza eichingeri]; 0.0122 mM for CO2 (20°C, pH not specified in the publication) [Oryza punctata, Tephrosia candida]; 0.0122 mM for CO2 (20°C, pH not specified in the publication, presence of 21% O2) [Sphenostylis stenocarpa]
KM: 0.0123 mM for CO2 (20°C, pH not specified in the publication) [Calamagrostis stricta subsp. inexpansa]; 0.0124 mM for CO2 (25°C, pH not specified in the publication) [Tephrosia purpurea]; 0.0124 mM for CO2 (20°C, pH not specified in the publication) [Triticum monococcum subsp. aegilopoides, Amphicarpaea bracteata]; 0.0127 mM for CO2 (20°C, pH not specified in the publication, presence of 21% O2) [Oryza glumipatula]; 0.0128 mM for CO2 (25°C, pH not specified in the publication) [Desmodium cinereum]; 0.0129 mM for CO2 (20°C, pH not specified in the publication, presence of 21% O2) [Chenopodiastrum murale]; 0.013 mM for CO2 (20°C, pH not specified in the publication, presence of 21% O2) [Nicotiana tabacum]; 0.0131 mM for CO2 (20°C, pH not specified in the publication) [Oryza longistaminata]; 0.0131 mM for CO2 (20°C, pH not specified in the publication, presence of 21% O2) [Puccinellia distans]; 0.0132 mM for CO2 (25°C, pH not specified in the publication) [Glycine max]; 0.0132 mM for CO2 (20°C, pH not specified in the publication) [Blitum petiolare]; 0.0133 mM for CO2 (25°C, pH not specified in the publication, presence of 21% O2) [Oryza sativa Indica Group]; 0.0134 mM for CO2 (20°C, pH not specified in the publication, presence of 21% O2) [Musa velutina]; 0.0135 mM for CO2 (20°C, pH not specified in the publication) [Lepidium campestre]; 0.0135 mM for CO2 (20°C, pH not specified in the publication, presence of 21% O2) [Citrullus ecirrhosus, Pueraria montana]; 0.0137 mM for CO2 (25°C, pH not specified in the publication) [Tephrosia rhodesica]; 0.0138 mM for CO2 (30°C, pH not specified in the publication) [Desmodium cinereum]; 0.0138 mM for CO2 (20°C, pH not specified in the publication) [Erythrina flabelliformis]; 0.014 mM for CO2 (25°C, pH not specified in the publication) [Oryza barthii x Oryza glaberrima]; 0.014 mM for CO2 (20°C, pH not specified in the publication) [Glycine canescens]; 0.0141 mM for CO2 (25°C, pH not specified in the publication) [Oryza eichingeri]; 0.0142 mM for CO2 (25°C, pH not specified in the publication) [Desmodium intortum, Phaseolus carteri]; 0.0143 mM for CO2 (20°C, pH not specified in the publication) [Lablab purpureus]; 0.0144 mM for CO2 (20°C, pH not specified in the publication) [Puccinellia nuttalliana]; 0.0144 mM for CO2 (20°C, pH not specified in the publication, presence of 21% O2) [Oryza sativa Indica Group]; 0.0145 mM for CO2 (25°C, pH not specified in the publication) [Oxybasis rubra]; 0.0145 mM for CO2 (20°C, pH not specified in the publication) [Phaseolus carteri]; 0.0146 mM for CO2 (25°C, pH not specified in the publication) [Oryza meridionalis]; 0.0148 mM for CO2 (20°C, pH not specified in the publication) [Hordeum murinum]; 0.0149 mM for CO2 (25°C, pH not specified in the publication) [Oryza glaberrima, Oryza punctata]; 0.0149 mM for CO2 (20°C, pH not specified in the publication, presence of 21% O2) [Beta vulgaris]; 0.015 mM for CO2 (25°C, pH not specified in the publication) [Manihot esculenta]; 0.015 mM for CO2 (30°C, pH not specified in the publication) [Oryza sativa Indica Group]; 0.015 mM for CO2 (20°C, pH not specified in the publication) [Hordeum brachyantherum, Tephrosia rhodesica]; 0.0151 mM for CO2 (25°C, pH not specified in the publication) [Oryza longistaminata]; 0.0151 mM for CO2 (20°C, pH not specified in the publication, presence of 21% O2) [Elymus farctus]; 0.0152 mM for CO2 (25°C, pH not specified in the publication) [Calamagrostis canescens, Oryza glumipatula]; 0.0152 mM for CO2 (20°C, pH not specified in the publication, presence of 21% O2) [Desmodium cinereum, Phaseolus vulgaris]; 0.0153 mM for CO2 (20°C, pH not specified in the publication) [Calamagrostis nutkaensis]; 0.0154 mM for CO2 (25°C, pH not specified in the publication) [Agriophyllum squarrosum]; 0.0154 mM for CO2 (30°C, pH not specified in the publication) [Musa velutina]; 0.0154 mM for CO2 (20°C, pH not specified in the publication) [Anethum foeniculum]; 0.0154 mM for CO2 (20°C, pH not specified in the publication, presence of 21% O2) [Tephrosia candida]
KM: 0.0156 mM for CO2 (25°C, pH not specified in the publication) [Oryza nivara, Desmodium psilocarpum, Phaseolus coccineus]; 0.0156 mM for CO2 (30°C, pH not specified in the publication) [Tephrosia purpurea]; 0.0156 mM for CO2 (20°C, pH not specified in the publication) [Puccinellia maritima]; 0.0156 mM for CO2 (20°C, pH not specified in the publication, presence of 21% O2) [Manihot esculenta, Tephrosia purpurea]; 0.0158 mM for CO2 (25°C, pH not specified in the publication) [Lepidium campestre]; 0.0158 mM for CO2 (20°C, pH not specified in the publication) [Calamagrostis canescens]; 0.0158 mM for CO2 (20°C, pH not specified in the publication, presence of 21% O2) [Phaseolus lunatus]; 0.0159 mM for CO2 (25°C, pH not specified in the publication) [Tephrosia candida]; 0.0159 mM for CO2 (30°C, pH not specified in the publication) [Oxybasis rubra]; 0.0159 mM for CO2 (20°C, pH not specified in the publication, presence of 21% O2) [Bromus anomalus]; 0.0162 mM for CO2 (25°C, pH not specified in the publication) [Hordeum brachyantherum]; 0.0162 mM for CO2 (20°C, pH not specified in the publication) [Calamagrostis foliosa]; 0.0163 mM for CO2 (20°C, pH not specified in the publication, presence of 21% O2) [Desmodium psilocarpum]; 0.0164 mM for CO2 (30°C, pH not specified in the publication) [Oryza barthii x Oryza glaberrima, Flueggea suffruticosa]; 0.0164 mM for CO2 (20°C, pH not specified in the publication, presence of 21% O2) [Puccinellia lemmonii, Triticum aestivum]; 0.0165 mM for CO2 (30°C, pH not specified in the publication) [Oryza glumipatula]; 0.0165 mM for CO2 (20°C, pH not specified in the publication, presence of 21% O2) [Oryza barthii x Oryza glaberrima]; 0.0166 mM for CO2 (30°C, pH not specified in the publication) [Oryza nivara]; 0.0167 mM for CO2 (30°C, pH not specified in the publication) [Desmodium psilocarpum]; 0.0167 mM for CO2 (20°C, pH not specified in the publication) [Flueggea suffruticosa]; 0.0168 mM for CO2 (30°C, pH not specified in the publication) [Calamagrostis stricta subsp. inexpansa]; 0.0168 mM for CO2 (20°C, pH not specified in the publication) [Lolium rigidum]; 0.0168 mM for CO2 (20°C, pH not specified in the publication, presence of 21% O2) [Oryza meridionalis]; 0.0169 mM for CO2 (25°C, pH not specified in the publication) [Bromus anomalus]; 0.0169 mM for CO2 (20°C, pH not specified in the publication) [Euphorbia microsphaera]; 0.017 mM for CO2 (25°C, pH not specified in the publication) [Beta vulgaris, Mercurialis annua]; 0.017 mM for CO2 (20°C, pH not specified in the publication) [Puccinellia lemmonii]; 0.0171 mM for CO2 (30°C, pH not specified in the publication) [Oryza longistaminata]; 0.0171 mM for CO2 (20°C, pH not specified in the publication) [Calamagrostis arundinacea]; 0.0172 mM for CO2 (25°C, pH not specified in the publication) [Glycine canescens]; 0.0172 mM for CO2 (30°C, pH not specified in the publication) [Calamagrostis arundinacea]; 0.0172 mM for CO2 (20°C, pH not specified in the publication) [Oxybasis rubra]; 0.0172 mM for CO2 (20°C, pH not specified in the publication, presence of 21% O2) [Calamagrostis stricta subsp. inexpansa]; 0.0173 mM for CO2 (25°C, pH not specified in the publication) [Phaseolus lunatus]; 0.0173 mM for CO2 (30°C, pH not specified in the publication) [Oryza eichingeri, Phaseolus carteri]; 0.0174 mM for CO2 (25°C, pH not specified in the publication) [Sphenostylis stenocarpa]; 0.0174 mM for CO2 (30°C, pH not specified in the publication) [Oryza glaberrima, Mercurialis annua]; 0.0174 mM for CO2 (25°C, pH not specified in the publication, presence of 21% O2) [Euphorbia helioscopia]; 0.0176 mM for CO2 (20°C, pH not specified in the publication) [Agrostis scabra]; 0.0176 mM for CO2 (20°C, pH not specified in the publication, presence of 21% O2) [Oryza longistaminata]; 0.0178 mM for CO2 (30°C, pH not specified in the publication) [Lepidium campestre]; 0.0179 mM for CO2 (20°C, pH not specified in the publication, presence of 21% O2) [Phaseolus coccineus]; 0.0181 mM for CO2 (30°C, pH not specified in the publication) [Oryza sativa Japonica Group]
KM: 0.0181 mM for CO2 (25°C, pH not specified in the publication, presence of 21% O2) [Oryza sativa Japonica Group]; 0.0182 mM for CO2 (25°C, pH not specified in the publication, presence of 21% O2) [Glycine max]; 0.0183 mM for CO2 (20°C, pH not specified in the publication, presence of 21% O2) [Calamagrostis canescens, Blitum petiolare]; 0.0184 mM for CO2 (25°C, pH not specified in the publication) [Erythrina flabelliformis]; 0.0184 mM for CO2 (30°C, pH not specified in the publication) [Oryza meridionalis, Tephrosia candida, Glycine canescens, Phaseolus coccineus]; 0.0187 mM for CO2 (30°C, pH not specified in the publication) [Lablab purpureus]; 0.0187 mM for CO2 (20°C, pH not specified in the publication, presence of 21% O2) [Puccinellia nuttalliana]; 0.0188 mM for CO2 (25°C, pH not specified in the publication) [Calamagrostis stricta subsp. inexpansa]; 0.0188 mM for CO2 (20°C, pH not specified in the publication) [Arctagrostis latifolia]; 0.0189 mM for CO2 (25°C, pH not specified in the publication) [Citrullus ecirrhosus]; 0.019 mM for CO2 (25°C, pH not specified in the publication) [Musa velutina]; 0.019 mM for CO2 (20°C, pH not specified in the publication) [Poa palustris, Agrostis stolonifera]; 0.0192 mM for CO2 (25°C, pH not specified in the publication) [Poa palustris, Flueggea suffruticosa]; 0.0192 mM for CO2 (20°C, pH not specified in the publication) [Festuca pratensis]; 0.0193 mM for CO2 (20°C, pH not specified in the publication, presence of 21% O2) [Oxybasis rubra]; 0.0194 mM for CO2 (25°C, pH not specified in the publication) [Citrullus lanatus]; 0.0195 mM for CO2 (25°C, pH not specified in the publication) [Elymus farctus]; 0.0195 mM for CO2 (20°C, pH not specified in the publication) [Deschampsia danthonioides]; 0.0195 mM for CO2 (20°C, pH not specified in the publication, presence of 21% O2) [Glycine canescens]; 0.0196 mM for CO2 (30°C, pH not specified in the publication) [Manihot esculenta, Tephrosia rhodesica, Glycine max]; 0.0196 mM for CO2 (20°C, pH not specified in the publication) [Chrysanthellum indicum]; 0.0197 mM for CO2 (25°C, pH not specified in the publication) [Triticum monococcum subsp. aegilopoides]; 0.0198 mM for CO2 (30°C, pH not specified in the publication, presence of 21% O2) [Flueggea suffruticosa]; 0.0199 mM for CO2 (20°C, pH not specified in the publication) [Lolium multiflorum, Artemisia myriantha]; 0.0199 mM for CO2 (25°C, pH not specified in the publication, presence of 21% O2) [Oryza eichingeri]; 0.0201 mM for CO2 (25°C, pH not specified in the publication) [Calamagrostis nutkaensis, Triticum aestivum]; 0.0201 mM for CO2 (30°C, pH not specified in the publication) [Citrullus lanatus]; 0.0201 mM for CO2 (20°C, pH not specified in the publication, presence of 21% O2) [Agrostis scabra]; 0.0201 mM for CO2 (25°C, pH not specified in the publication, presence of 21% O2) [Tephrosia rhodesica]; 0.0202 mM for CO2 (25°C, pH not specified in the publication) [Phaseolus vulgaris]; 0.0202 mM for CO2 (30°C, pH not specified in the publication) [Chenopodiastrum murale, Euphorbia helioscopia, Sphenostylis stenocarpa]; 0.0202 mM for CO2 (20°C, pH not specified in the publication, presence of 21% O2) [Calamagrostis nutkaensis]; 0.0203 mM for CO2 (20°C, pH not specified in the publication, presence of 21% O2) [Hordeum murinum, Erythrina flabelliformis]; 0.0203 mM for CO2 (25°C, pH not specified in the publication, presence of 21% O2) [Tephrosia purpurea]; 0.0204 mM for CO2 (20°C, pH not specified in the publication, presence of 21% O2) [Festuca pratensis, Oryza punctata]; 0.0205 mM for CO2 (25°C, pH not specified in the publication, presence of 21% O2) [Oryza longistaminata]; 0.0205 mM for CO2 (30°C, pH not specified in the publication, presence of 21% O2) [Oryza barthii x Oryza glaberrima]; 0.0206 mM for CO2 (30°C, pH not specified in the publication) [Oryza punctata]; 0.0206 mM for CO2 (20°C, pH not specified in the publication, presence of 21% O2) [Phaseolus carteri]; 0.0207 mM for CO2 (25°C, pH not specified in the publication) [Anethum foeniculum]
KM: 0.0208 mM for CO2 (25°C, pH not specified in the publication) [Puccinellia maritima]; 0.0208 mM for CO2 (30°C, pH not specified in the publication) [Triticum aestivum]; 0.0209 mM for CO2 (25°C, pH not specified in the publication) [Calamagrostis foliosa, Pueraria montana]; 0.021 mM for CO2 (25°C, pH not specified in the publication) [Arctagrostis latifolia]; 0.0211 mM for CO2 (30°C, pH not specified in the publication, presence of 21% O2) [Tephrosia rhodesica]; 0.0212 mM for CO2 (25°C, pH not specified in the publication) [Nicotiana tabacum]; 0.0212 mM for CO2 (25°C, pH not specified in the publication, presence of 21% O2) [Oryza barthii x Oryza glaberrima]; 0.0212 mM for CO2 (30°C, pH not specified in the publication, presence of 21% O2) [Musa velutina]; 0.0213 mM for CO2 (30°C, pH not specified in the publication) [Calamagrostis foliosa]; 0.0213 mM for CO2 (25°C, pH not specified in the publication, presence of 21% O2) [Oryza nivara]; 0.0214 mM for CO2 (25°C, pH not specified in the publication, presence of 21% O2) [Desmodium cinereum]; 0.0215 mM for CO2 (25°C, pH not specified in the publication) [Hordeum murinum]; 0.0216 mM for CO2 (20°C, pH not specified in the publication, presence of 21% O2) [Puccinellia maritima, Triticum monococcum subsp. aegilopoides]; 0.0216 mM for CO2 (25°C, pH not specified in the publication, presence of 21% O2) [Oryza glaberrima, Oryza glumipatula]; 0.0217 mM for CO2 (25°C, pH not specified in the publication) [Lablab purpureus]; 0.0217 mM for CO2 (20°C, pH not specified in the publication, presence of 21% O2) [Tephrosia rhodesica]; 0.0217 mM for CO2 (25°C, pH not specified in the publication, presence of 21% O2) [Desmodium intortum]; 0.0219 mM for CO2 (30°C, pH not specified in the publication) [Hordeum murinum]; 0.022 mM for CO2 (25°C, pH not specified in the publication) [Agrostis scabra]; 0.022 mM for CO2 (30°C, pH not specified in the publication) [Bromus anomalus]; 0.022 mM for CO2 (25°C, pH not specified in the publication, presence of 21% O2) [Calamagrostis canescens]; 0.022 mM for CO2 (30°C, pH not specified in the publication, presence of 21% O2) [Desmodium cinereum]; 0.0221 mM for CO2 (20°C, pH not specified in the publication, presence of 21% O2) [Lablab purpureus]; 0.0222 mM for CO2 (25°C, pH not specified in the publication) [Puccinellia distans]; 0.0222 mM for CO2 (30°C, pH not specified in the publication) [Calamagrostis nutkaensis]; 0.0223 mM for CO2 (25°C, pH not specified in the publication) [Deschampsia danthonioides]; 0.0223 mM for CO2 (30°C, pH not specified in the publication) [Elymus farctus, Beta vulgaris]; 0.0223 mM for CO2 (30°C, pH not specified in the publication, presence of 21% O2) [Calamagrostis arundinacea]; 0.0225 mM for CO2 (20°C, pH not specified in the publication, presence of 21% O2) [Lolium rigidum]; 0.0226 mM for CO2 (20°C, pH not specified in the publication, presence of 21% O2) [Anethum foeniculum]; 0.0227 mM for CO2 (25°C, pH not specified in the publication) [Calamagrostis arundinacea]; 0.0228 mM for CO2 (20°C, pH not specified in the publication, presence of 21% O2) [Lepidium campestre]; 0.0228 mM for CO2 (30°C, pH not specified in the publication, presence of 21% O2) [Poa palustris, Calamagrostis stricta subsp. inexpansa, Oryza eichingeri]; 0.0229 mM for CO2 (30°C, pH not specified in the publication) [Deschampsia danthonioides, Hordeum brachyantherum]; 0.0229 mM for CO2 (25°C, pH not specified in the publication, presence of 21% O2) [Phaseolus carteri]; 0.0231 mM for CO2 (25°C, pH not specified in the publication) [Festuca pratensis]; 0.0232 mM for CO2 (25°C, pH not specified in the publication, presence of 21% O2) [Manihot esculenta]; 0.0234 mM for CO2 (30°C, pH not specified in the publication) [Puccinellia maritima]; 0.0235 mM for CO2 (30°C, pH not specified in the publication) [Puccinellia nuttalliana, Phaseolus lunatus]; 0.0235 mM for CO2 (20°C, pH not specified in the publication, presence of 21% O2) [Agrostis stolonifera]; 0.0238 mM for CO2 (25°C, pH not specified in the publication) [Chenopodiastrum murale]
KM: 0.0238 mM for CO2 (25°C, pH not specified in the publication, presence of 21% O2) [Oryza meridionalis, Tephrosia candida]; 0.0238 mM for CO2 (30°C, pH not specified in the publication, presence of 21% O2) [Tephrosia purpurea]; 0.0239 mM for CO2 (25°C, pH not specified in the publication, presence of 21% O2) [Desmodium psilocarpum]; 0.0241 mM for CO2 (20°C, pH not specified in the publication) [Lolium giganteum]; 0.0241 mM for CO2 (20°C, pH not specified in the publication, presence of 21% O2) [Flueggea suffruticosa]; 0.0242 mM for CO2 (30°C, pH not specified in the publication, presence of 21% O2) [Desmodium psilocarpum, Glycine canescens]; 0.0243 mM for CO2 (20°C, pH not specified in the publication) [Panicum phragmitoides]; 0.0244 mM for CO2 (25°C, pH not specified in the publication, presence of 21% O2) [Triticum monococcum subsp. aegilopoides]; 0.0245 mM for CO2 (20°C, pH not specified in the publication) [Eragrostis tef]; 0.0247 mM for CO2 (30°C, pH not specified in the publication) [Agrostis scabra]; 0.0248 mM for CO2 (25°C, pH not specified in the publication, presence of 21% O2) [Agriophyllum squarrosum]; 0.0249 mM for CO2 (20°C, pH not specified in the publication, presence of 21% O2) [Calamagrostis arundinacea]; 0.0249 mM for CO2 (25°C, pH not specified in the publication, presence of 21% O2) [Sphenostylis stenocarpa, Phaseolus lunatus]; 0.025 mM for CO2 (25°C, pH not specified in the publication) [Lolium rigidum]; 0.0251 mM for CO2 (25°C, pH not specified in the publication) [Panicum phragmitoides]; 0.0251 mM for CO2 (20°C, pH not specified in the publication, presence of 21% O2) [Euphorbia microsphaera]; 0.0251 mM for CO2 (30°C, pH not specified in the publication, presence of 21% O2) [Tephrosia candida]; 0.0252 mM for CO2 (25°C, pH not specified in the publication) [Puccinellia nuttalliana, Agrostis stolonifera, Macrotyloma uniflorum]; 0.0252 mM for CO2 (30°C, pH not specified in the publication) [Poa palustris]; 0.0252 mM for CO2 (30°C, pH not specified in the publication, presence of 21% O2) [Oryza glumipatula]; 0.0253 mM for CO2 (25°C, pH not specified in the publication, presence of 21% O2) [Glycine canescens]; 0.0254 mM for CO2 (20°C, pH not specified in the publication, presence of 21% O2) [Lolium multiflorum]; 0.0254 mM for CO2 (25°C, pH not specified in the publication, presence of 21% O2) [Phaseolus coccineus]; 0.0254 mM for CO2 (30°C, pH not specified in the publication, presence of 21% O2) [Oryza sativa Indica Group]; 0.0256 mM for CO2 (25°C, pH not specified in the publication) [Blitum petiolare]; 0.0257 mM for CO2 (30°C, pH not specified in the publication) [Erythrina flabelliformis]; 0.0257 mM for CO2 (25°C, pH not specified in the publication, presence of 21% O2) [Oxybasis rubra]; 0.0257 mM for CO2 (30°C, pH not specified in the publication, presence of 21% O2) [Oryza longistaminata]; 0.0258 mM for CO2 (25°C, pH not specified in the publication) [Euphorbia microsphaera]; 0.0259 mM for CO2 (30°C, pH not specified in the publication) [Arctagrostis latifolia, Euphorbia microsphaera]; 0.0259 mM for CO2 (20°C, pH not specified in the publication, presence of 21% O2) [Deschampsia danthonioides, Calamagrostis foliosa]; 0.0259 mM for CO2 (30°C, pH not specified in the publication, presence of 21% O2) [Oryza nivara]; 0.0261 mM for CO2 (30°C, pH not specified in the publication) [Triticum monococcum subsp. aegilopoides]; 0.0262 mM for CO2 (30°C, pH not specified in the publication) [Calamagrostis canescens]; 0.0262 mM for CO2 (25°C, pH not specified in the publication, presence of 21% O2) [Calamagrostis stricta subsp. inexpansa]; 0.0262 mM for CO2 (30°C, pH not specified in the publication, presence of 21% O2) [Oryza meridionalis]; 0.0263 mM for CO2 (20°C, pH not specified in the publication, presence of 21% O2) [Hordeum brachyantherum]; 0.0264 mM for CO2 (25°C, pH not specified in the publication) [Artemisia myriantha]; 0.0264 mM for CO2 (30°C, pH not specified in the publication) [Nicotiana tabacum]; 0.0264 mM for CO2 (20°C, pH not specified in the publication, presence of 21% O2) [Arctagrostis latifolia]

Enzyme: EC 4.1.1.39: ribulose-bisphosphate carboxylase.
Orr 2016, Protein: A0A1C3HPL7 (L-subunit) [Agriophyllum squarrosum]; A0A1C3HPM5 (L-subunit) [Agrostis scabra]; A0A1C3HPL6 (L-subunit) [Agrostis stolonifera]; A0A1C3HPM0 (L-subunit) [Amphicarpaea bracteata]; A0A1C3HPQ2 (L-subunit) [Anethum foeniculum]; A0A1C3HPM4 (L-subunit) [Arctagrostis latifolia]; A0A1C3HPM2 (L-subunit) [Artemisia myriantha]; A0A1C3HPM3 (L-subunit) [Artemisia vulgaris]; A0A1C3HPL8 (L-subunit) [Beta vulgaris]; A0A1C3HPM9 (L-subunit) [Blitum petiolare]; A0A1C3HPM1 (L-subunit) [Bromus anomalus]; A0A1C3HPL9 (L-subunit) [Calamagrostis arundinacea]; A0A1C3HPN2 (L-subunit) [Calamagrostis canescens]; A0A1C3HPN4 (L-subunit) [Calamagrostis foliosa]; A0A1C3HPN0 (L-subunit) [Calamagrostis nutkaensis]; A0A1C3HPM7 (L-subunit) [Calamagrostis stricta subsp. inexpansa]; A0A1C3HPN5 (L-subunit) [Chenopodiastrum murale]; A0A1C3HPM6 (L-subunit) [Chrysanthellum indicum]; A0A1C3HPM8 (L-subunit) [Citrullus ecirrhosus]; A0A1C3HPN1 (L-subunit) [Citrullus lanatus]; A0A1C3HPP5 (L-subunit) [Deschampsia danthonioides]; A0A1C3HPP3 (L-subunit) [Desmodium cinereum]; A0A1C3HPN7 (L-subunit) [Desmodium intortum]; A0A1C3HPP4 (L-subunit) [Desmodium psilocarpum]; A0A1C3HPN9 (L-subunit) [Elymus farctus]; A0A1C3HPP2 (L-subunit) [Eragrostis tef]; A0A1C3HPP1 (L-subunit) [Erythrina flabelliformis]; A0A1C3HPN6 (L-subunit) [Euphorbia helioscopia]; A0A1C3HPP0 (L-subunit) [Euphorbia microsphaera]; A0A1C3HPQ5 (L-subunit) [Festuca pratensis]; A0A1C3HPP8 (L-subunit) [Flueggea suffruticosa]; A0A1C3HPP9 (L-subunit) [Glycine canescens]; A0A1C3HPQ3 (L-subunit) [Glycine max]; A0A1C3HPQ0 (L-subunit) [Hordeum brachyantherum]; A0A1C3HPQ4 (L-subunit) [Hordeum murinum]; A0A1C3HPP6 (L-subunit) [Lablab purpureus]; A0A1C3HPQ1 (L-subunit) [Lepidium campestre]; A0A1C3HPN8 (L-subunit) [Lolium giganteum]; A0A1C3HPP7 (L-subunit) [Lolium multiflorum]; A0A1C3HPR5 (L-subunit) [Lolium rigidum]; A0A1C3HPR0 (L-subunit) [Macrotyloma uniflorum]; A0A1C3HPQ9 (L-subunit) [Manihot esculenta]; A0A1C3HPR2 (L-subunit) [Mercurialis annua]; A0A1C3HPQ7 (L-subunit) [Musa velutina]; A0A1C3HPR1 (L-subunit) [Nicotiana tabacum]; A0A1C3HPR4 (L-subunit) [Oryza barthii x Oryza glaberrima]; A0A1C3HPQ6 (L-subunit) [Oryza eichingeri]; A0A1C3HPR3 (L-subunit; WAB 1939) [Oryza glaberrima]; A0A1C3HPQ8 (L-subunit) [Oryza glumipatula]; A0A1C3HPS5 (L-subunit) [Oryza longistaminata]; A0A1C3HPS1 (L-subunit) [Oryza meridionalis]; A0A1C3HPR9 (L-subunit) [Oryza nivara]; A0A1C3HPS0 (L-subunit) [Oryza punctata]; A0A1C3HPR8 (L-subunit) [Oryza sativa Indica Group]; A0A1C3HPR7 (L-subunit) [Oryza sativa Japonica Group]; A0A1C3HPN3 (L-subunit) [Oxybasis rubra]; A0A1C3HPS4 (L-subunit) [Panicum amarum]; A0A1C3HPS3 (L-subunit) [Panicum phragmitoides]; A0A1C3HPS2 (L-subunit) [Phaseolus carteri]; A0A1C3HPT4 (L-subunit) [Phaseolus coccineus]; A0A1C3HPT3 (L-subunit) [Phaseolus lunatus]; A0A1C3HPS8 (L-subunit) [Phaseolus vulgaris]; A0A1C3HPT1 (L-subunit) [Poa palustris]; A0A1C3HPS9 (L-subunit) [Puccinellia distans]; A0A1C3HPS7 (L-subunit) [Puccinellia lemmonii]; A0A1C3HPT0 (L-subunit) [Puccinellia maritima]; A0A1C3HPS6 (L-subunit) [Puccinellia nuttalliana]; A0A1C3HPT5 (L-subunit) [Pueraria montana]; A0A1C3HPT2 (L-subunit) [Sphenostylis stenocarpa]; A0A1C3HPU0 (L-subunit) [Tephrosia candida]; A0A1C3HPU3 (L-subunit) [Tephrosia purpurea]; A0A1C3HPT8 (L-subunit) [Tephrosia rhodesica]; A0A1C3HPU2 (L-subunit) [Triticum aestivum]; A0A1C3HPT9 (L-subunit) [Triticum monococcum subsp. aegilopoides]